Candidate Homo sapiens genes, from OCR of the figure and alias matching: HMGB1, S100B, TLR4, MYD88, CD40, TLR9, TLR2, CD44, TREM2, STAT3, AIM2, CGAS, IRF3, NLRP3, GSDMD

Caption: Signaling pathways related to the mechanism of action of DAMPs after TBI. Following TBI, various nerve cells—including neurons, microglia, and astrocytes—endogenously release a range of DAMP proteins into the extracellular space. (a) These DAMPs can bind to specific receptors, such as membrane-bound TLRs. TLR2 and TLR4 are recognized by intracellular proteins (e.g. HMGB1, HSPs, and histones) as well as extracellular matrix components (e.g. LMW-HA). Free mtDNA, outside the cell, is delivered into the cell by endosomes through endocytosis, subsequently binding to TLR9 on the endosomal membrane. Upon activation by these DAMPs, TLRs initiate downstream signaling cascades via the adaptor protein MyD88. MyD88 then activates MAPKs and IKKs, leading to the production of inflammatory cytokines by nuclear transcription factors, such as AP-1 and NFκB; additionally, after HSP binds to CD40, it activates IKK, thereby inducing the NFκB inflammation-related pathway. (b) Exogenous HMGB1, S100B, and Aβ can drive pro-inflammatory responses by binding to the RAGE, subsequently initiating multiple signaling pathways, including the MAPK and JAK–STAT pathways. These pathways further influence various transcription factors, including NF-κB, AP-1, and STAT3, promoting the expression of pro-inflammatory genes and regulating cell migration, proliferation, and apoptosis; within the TREM family, TREM1 and TREM2 are key receptors activated by HMGB1 and HSP, which leads to further activation of the AKT–NF-κB pathway through PI3K or the NF-κB or AP-1 pathways via MAPK. LMW-HA activates the PI3K–AKT–NF-κB signaling pathway by binding to CD44, promoting neuroinflammation. (c) When nuclear DNA is damaged or exogenous DNA fragments are transported into cells via EVs, AIM2 is activated, initiating the assembly of AIM2 inflammasomes and inducing nonclassical pyroptosis pathways. Excessive tissue damage leads to the leakage of DNA fragments into the cytoplasm, including exogenous mtDNA that enters the cell via endocytosis and exogenous DNA that enters via EVs. These fragments can all activate the cGAS signaling pathway, promoting the production of the second messenger cGAMP that binds to the STING, located in the ER. STING then activates TBK1 and IKK on the Golgi apparatus, leading to the production of interferons and inflammatory cytokines through transcription factors IRF3 and NF-κB. (d) The NLRP3 inflammasome can be activated by various DAMPs, including CL from mitochondria, extracellular Aβ, and S100B, which is transported into cells via EVs, resulting in the secretion of IL-1β and IL-18 through GSDMD and inducing classic pyroptosis; the activation of P2X7R by extracellular ATP triggers the formation of nonselective pores, leading to calcium influx and potassium efflux, which may promote NLRP3 inflammasome activation; the color of the arrows corresponds to that of the molecule from which the arrow originates. TLRs toll-like receptors, HMGB1 high-mobility group box protein 1, HSPs heat shock proteins, LMW-HA low-molecular-weight hyaluronan, mtDNA mitochondrial DNA, MyD88 myeloid differentiation primary response 88, MAPKs mitogen-activated protein kinases, IKKs IκB kinases, AP-1 activator protein 1, NFκB nuclear factor κB, EVs extracellular vesicles, AIM2 absent in melanoma 2, CL cardiolipin, Aβ β-amyloid protein, GSDMD gasdermin D, cGAS cyclic guanosine monophosphate–adenylate synthase, STING stimulator of interferon genes, ER endoplasmic reticulum, TBK1 TANK-binding kinase 1, RAGE receptor of advanced glycation endproducts, NLRP3 NLR Family Pyrin Domain Containing 3
Paper: Role of damage-associated molecular patterns in the pathogenesis and therapeutics of traumatic brain injury. Bowen Sun, et al. Burns Trauma. 2025;13(NA). PMC12526888, F1
Pathway figure: Signaling pathways related to the mechanism of action of DAMPs after TBI
